Receptor: LTK
Organism: Homo sapiens
Protein name: Leukocyte tyrosine kinase receptor

Ligands in cell-cell communication lists:
1. ALKAL1 (ALK and LTK ligand 1): listed by ConnectomeDB2025, ICELLNET v2, LIANA consensus, NicheNet v2, connectomeDB2020; secreted ligand; PMID 26630010, 34646012
2. ALKAL2 (ALK and LTK ligand 2): listed by ConnectomeDB2025, ICELLNET v2, LIANA consensus, NicheNet v2, connectomeDB2020; secreted ligand; PMID 26630010, 34646012
3. Erlotinib: listed by MetaLinksDB; metabolite binding; score 202; metabolite inhibition
4. Sunitinib: listed by MetaLinksDB; metabolite inhibition; score 666